ZFPL1
Type: protein
Organism: Homo sapiens
Identifier: O95159
Protein name: Zinc finger protein-like 1

Curated causal relations that act on it:
Ub:E2 (complex: E2 conjugating enzyme, Ubiquitin) up-regulates the activity of ZFPL1 by ubiquitination.
  Evidence (PMID 34199813; Homo sapiens): The ubiquitination process is mediated sequentially by three classes of enzymes consisting of a Ub-activating enzyme E1, a Ub-conjugating enzyme E2, and a Ub ligase E3. Ub is first activated by E1 in an adenosine 5′-triphosphate (ATP)-dependent manner t